TRIBOA beta-D-glucoside (cpd40156) in ModelSEED biochemistry

formula C14H17NO10, charge 0; SMILES O=C1[C@@H](O[C@@H]2O[C@H](CO)[C@@H](O)[C@H](O)[C@H]2O)Oc2cc(O)ccc2N1O; InChIKey YCPMEKOJGFYFJJ-TWTZXXGESA-N

Synonyms: (R)-TRIBOA beta-D-glucoside

ChEBI 63671

Formed in:
- O2 + 2-Oxoglutarate + DIBOA beta-D-glucoside => CO2 + Succinate + TRIBOA beta-D-glucoside (rxn50052)
Consumed in:
- S-Adenosyl-L-methionine + TRIBOA beta-D-glucoside <=> S-Adenosyl-homocysteine + H+ + (2R)-2-beta-D-Glucopyranosyloxy-4-hydroxy-7-methoxy-(2H)-1,4-benzoxazin-3(4H)-one (rxn50051)